A KEGG ortholog group

Reactions catalysed
  L-Threonine + ATP + HCO3- + H+ <=> L-Threonylcarbamoyladenylate + Diphosphate + H2O (R10463)

Diseases
  Galloway-Mowat syndrome (H01722)

Functional classification
  KEGG Orthology (KO) > Brite Hierarchies > Protein families: genetic information processing > Ribosome biogenesis
  KEGG Orthology (KO) > Brite Hierarchies > Protein families: genetic information processing > Transfer RNA biogenesis
  Enzymes > 2. Transferases > 2.7  Transferring phosphorus-containing groups > 2.7.7  Nucleotidyltransferases > 2.7.7.87  this ortholog
  Ribosome biogenesis > Prokaryotic type > Other maturation factors
  Transfer RNA biogenesis > Eukaryotic type > tRNA modification factors > Other tRNA modification factors
  Transfer RNA biogenesis > Prokaryotic type > tRNA modification factors > Other tRNA modification factors

This ortholog is L-threonylcarbamoyladenylate synthase.
KEGG ortholog K07566
Symbol: tsaC, rimN, SUA5, YRDC
EC: 2.7.7.87

Genes in model organisms
  Homo sapiens (human): YRDC
  Mus musculus (house mouse): Yrdc
  Drosophila melanogaster (fruit fly): Tcs1
  Caenorhabditis elegans (nematode): Y48C3A.18
  Saccharomyces cerevisiae (budding yeast): SUA5
  Arabidopsis thaliana (thale cress): AT5G60590
  Escherichia coli K-12 MG1655: tsaC
  Bacillus subtilis subsp. subtilis 168: ywlC
  Rattus norvegicus (rat): Yrdc
  Danio rerio (zebrafish): yrdc
  Schizosaccharomyces pombe (fission yeast): sua5
  Oryza sativa japonica (Japanese rice): 4331975
  Mycobacterium tuberculosis H37Rv: Rv1301
  Pseudomonas aeruginosa PAO1: PA0022
  Synechocystis sp. PCC 6803: sll1866

Cross-references
  COG: COG0009
  GO: 0061710

References
  Kaczanowska M and Ryden-Aulin M. The YrdC protein--a putative ribosome maturation factor. Biochim Biophys Acta 1727:87-96 (2005) doi:10.1016/j.bbaexp.2004.11.010
  El Yacoubi B et al. The universal YrdC/Sua5 family is required for the formation of threonylcarbamoyladenosine in tRNA. Nucleic Acids Res 37:2894-909 (2009) doi:10.1093/nar/gkp152
  Chen J et al. Isolation and identification of a novel cDNA that encodes human yrdC protein. J Hum Genet 48:164-9 (2003) doi:10.1007/s10038-002-0001-3
